beta-D-Gal-(1->3)-alpha-D-GalNAc-(1->3)-alpha-D-GalNAc-diphospho-ditrans,octacis-undecaprenol (cpd31234) in ModelSEED biochemistry

formula C77H126N2O22P2, charge -2, mass 1494.8434; SMILES CC(=O)N[C@H]1[C@@H](O[C@H]2[C@@H](O)[C@@H](CO)O[C@H](OP(=O)([O-])OP(=O)([O-])OC/C=C(/C)CC/C=C(/C)CC/C=C(/C)CC/C=C(/C)CC/C=C(/C)CC/C=C(/C)CC/C=C(/C)CC/C=C(/C)CC/C=C(\C)CC/C=C(\C)CCC=C(C)C)[C@@H]2NC(C)=O)O[C@H](CO)[C@H](O)[C@@H]1O[C@@H]1O[C@H](CO)[C@H](O)[C@H](O)[C@H]1O; InChIKey DTHGKYAZBNWFMJ-RIJYEUHMSA-L

Synonyms: beta-D-Gal-(1->3)-alpha-D-GalNAc-(1->3)-alpha-D-GalNAc-PP-Und; beta-D-Gal-(1->3)-alpha-D-GalNAc-(1->3)-alpha-D-GalNAc-di-trans,octa-cis-undecaprenyl diphosphate; beta-D-Gal-(1->3)-alpha-D-GalNAc-(1->3)-alpha-D-GalNAc-diphospho-ditrans,polycis-undecaprenol(2-); beta-D-galactopyranosyl-(1->3)-2-acetamido-2-deoxy-alpha-D-galactopyranosyl-(1->3)-2-acetamido-2-deoxy-1-O-{[({[(2Z,6Z,10Z,14Z,18Z,22Z,26Z,30Z,34E,38E)-3,7,11,15,19,23,27,31,35,39,43-undecamethyltetratetraconta-2,6,10,14,18,22,26,30,34,38,42-undecaen-1-yl]oxy}phosphinato)oxy]phosphinato}-alpha-D-galactopyranose; beta-D-galactosyl-(1->3)-N-acetyl-alpha-D-galactosaminyl-(1->3)-N-acetyl-alpha-D-galactosaminyldiphospho-ditrans,octacis-undecaprenol

KEGG C20622; MetaCyc CPD-15432; ChEBI 73988

Formed in:
- UDP-galactose + alpha-D-GalNAc-(1->3)-alpha-D-GalNAc-diphospho-ditrans,octacis-undecaprenol <=> UDP + H+ + beta-D-Gal-(1->3)-alpha-D-GalNAc-(1->3)-alpha-D-GalNAc-diphospho-ditrans,octacis-undecaprenol (rxn40234, EC 2.4.1.307)
- UDP-D-galactopyranose + alpha-D-GalNAc-(1->3)-alpha-D-GalNAc-diphospho-ditrans,octacis-undecaprenol <=> UDP + H+ + beta-D-Gal-(1->3)-alpha-D-GalNAc-(1->3)-alpha-D-GalNAc-diphospho-ditrans,octacis-undecaprenol (rxn40770, EC 2.4.1.122)
Consumed in:
- GDP-L-fucose + beta-D-Gal-(1->3)-alpha-D-GalNAc-(1->3)-alpha-D-GalNAc-diphospho-ditrans,octacis-undecaprenol <=> GDP + H+ + alpha-L-Fuc-(1->2)-beta-D-Gal-(1->3)-alpha-D-GalNAc-(1->3)-alpha-D-GalNAc-diphospho-ditrans,octacis-undecaprenol (rxn40236, EC 2.4.1.308)
- GDP-beta-L-fucose + beta-D-Gal-(1->3)-alpha-D-GalNAc-(1->3)-alpha-D-GalNAc-diphospho-ditrans,octacis-undecaprenol <=> GDP + H+ + alpha-L-Fuc-(1->2)-beta-D-Gal-(1->3)-alpha-D-GalNAc-(1->3)-alpha-D-GalNAc-diphospho-ditrans,octacis-undecaprenol (rxn40627, EC 2.4.1.308)